# pyruvate dehydrogenase kinase 1
Class: enzyme
Family: PDHK family
Genes: human PDK1; mouse Pdk1; rat Pdk1

Ligands:
- AZD7545 (inhibitor, inhibition; pIC50 7.4; human; PMID 14641019)
- VER-246608 (inhibitor, inhibition, family selective; pIC50 7.5; human; PMID 25404640)